MNXR166419: reaction in the MetaNetX namespace

Reaction: reduced [NADPH--hemoprotein reductase] (MNXM1090405) + O2 (MNXM735438) + N-hydroxy-L-dihomomethionine (MNXM736763) = oxidized [NADPH--hemoprotein reductase] (MNXM1090406) + N,N-dihydroxy-L-dihomomethionine (MNXM736676) + H2O (WATER)
Not balanced or not checked.

The same reaction in each source database:
- Rhea 25702: N-hydroxy-L-dihomomethionine + reduced [NADPH--hemoprotein reductase] + O2 = N,N-dihydroxy-L-dihomomethionine + oxidized [NADPH--hemoprotein reductase] + H2O + H(+)
